A pathway in Saccharomyces cerevisiae.

How the pathway is wired (the order is not curated; it follows the arrows of the diagram):
1. L-isoleucine + 2-oxoglutarate is converted to (S)-3-methyl-2-oxopentanoate + L-glutamate (catalysed by (BAT2, BAT1))
2. (S)-3-methyl-2-oxopentanoate + H⁺ is converted to 2-methylbutanal + CO₂ (catalysed by (PDC1, THI3, ARO10, PDC6, PDC5))
3. 2-methylbutanal + NADH is converted to 2-methylbutanol + NAD+ (catalysed by (SFA1, ADH5, ADH4))

Members (10): BAT2, BAT1, PDC1, THI3, ARO10, PDC6, PDC5, SFA1, ADH5, ADH4

Compounds: L-isoleucine (ChEBI 58045), 2-methylbutanal (ChEBI 16182), NAD+ (ChEBI 57540), NADH (ChEBI 57945), L-glutamate (CAS 56-86-0), H⁺ (ChEBI 15378), 2-oxoglutarate (ChEBI 16810), 2-methylbutanol (ChEBI 48945), CO₂ (ChEBI 16526), (S)-3-methyl-2-oxopentanoate (ChEBI 35146)

Pathway name: Isoleucine degradation
Saccharomyces cerevisiae pathway, WikiPathways WP178
Classified as: isoleucine degradation pathway; classic metabolic pathway

While Saccharomyces cerevisiae can use most amino acids as their sole nitrogen source, they can only use a few amino acids as a carbon source to support growth.  This is in contrast to most eukaryotes and some fungi, which can metabolize amino acids completely, utilizing them as sole sources of carbon and nitrogen. S. cerevisiae degrade the branched-chain amino acids (iso-leucine, leucine, and valine) and the aromatic amino acids (tryptophan, phenylalanine, and tyrosine) via the Ehrlich pathway.  This pathway is comprised of the following steps:  1) deamination of the amino acid to the corresponding alpha-keto acid; 2) decarboxylation of the resulting alpha-keto acid to the respective aldehyde; and, 3) reduction of the aldehyde to form the corresponding long chain or complex alcohol, known as a fusel alcohol or fusel oil.  Fusel alcohols are important flavor and aroma compounds in yeast-fermented food products and beverages  Each of the three steps in branched-chain amino acid degradation can be catalyzed by more than one isozyme; which enzyme is used appears to depend on the amino acid, the carbon source and the stage of growth of the culture. The initial transamination step in iso-leucine degradation can be catalyzed by either of the branched-chain amino acid transaminases BAT1 (mitochondrial) or BAT2 (cytosolic). The subsequent decarboxylation step can be catalyzed by any one of the five decarboxylases (Pdc1p, Pdc5p, Pdc6p, Thi3p, and Aro10p) and the final step can be catalyzed by any one of six alcohol dehydrogenases (Adh1p, Adh2p, Adh3p, Adh4p, Adh5p, and Sfa1p). 
Source: SGD pathways.

References:
- Prohl C et al. (2000) Branched-chain-amino-acid transaminases of yeast Saccharomyces cerevisiae. Methods Enzymol. PMID 10989445
- Eden A et al. (1996) Two yeast homologs of ECA39, a target for c-Myc regulation, code for cytosolic and mitochondrial branched-chain amino acid aminotransferases. J Biol Chem. PMID 8702755
- Dickinson JR et al. (2000) An investigation of the metabolism of isoleucine to active Amyl alcohol in Saccharomyces cerevisiae. J Biol Chem. PMID 10753893
- isoleucine degradation Yeast Pathways. URL https://pathway.yeastgenome.org/YEAST/NEW-IMAGE?type=PATHWAY&object=PWY3O-4109
- Kispal G et al. (1996) Mitochondrial and cytosolic branched-chain amino acid transaminases from yeast, homologs of the myc oncogene-regulated Eca39 protein. J Biol Chem. PMID 8798704